Receptor: CHRNA10
Organism: Homo sapiens
Protein name: Neuronal acetylcholine receptor subunit alpha-10

Ligands in cell-cell communication lists:
1. SLURP1 (Secreted Ly-6/uPAR-related protein 1): listed by CellChatDB (via LIANA), CellChatDB v2, Cellinker (via LIANA), LIANA consensus, NicheNet v2, OmniPath ligrecextra; SLURP signalling; secreted signaling; KEGG: hsa04080; PMID 29192197
2. SLURP2 (Secreted Ly-6/uPAR domain-containing protein 2): listed by CellChatDB (via LIANA), CellChatDB v2, OmniPath ligrecextra; SLURP signalling; secreted signaling; KEGG: hsa04080
3. Acetylcholine: listed by MEBOCOST, MetaLinksDB; metabolite receptor; metabolite activation
4. Ach (made or released through CHAT+SLC18A3): listed by NeuronChatDB; Neurotransmitter
5. Chloroprocaine: listed by MetaLinksDB; metabolite inhibition; score 800
6. Procaine: listed by MetaLinksDB; metabolite inhibition; score 800